AKT(PKB)-GSK3beta signaling ( Insulin receptor signaling )

Organism: Homo sapiens
Source: INOH (Pathway Commons 12) MI0033647

Evidence (PubMed): 17478001, 18204489

Steps (the source gives no order):

Step 1: Phosphorylation
Inputs: Glycogen synthase
Outputs: Glycogen synthase_p {phosphorylated}
Takes place in: cytosol
Catalyst: GSK3b
Where:
  Glycogen synthase: any of GYS1, GYS2
  Glycogen synthase_p: any of GYS1, GYS2
  GSK3b: any of GSK3B
Evidence (PubMed): 17478001

Step 2: Phosphorylation
Inputs: GSK3b
Outputs: GSK3b_p {phosphorylated at 9}
Takes place in: cytosol
Catalyst: Akt_p {phosphorylated at 308} [extrinsic component of cytoplasmic side of plasma membrane]
Where:
  GSK3b_p: any of GSK3B
  Akt_p: family of Homo sapiens AKT1, AKT3, AKT2; Caenorhabditis elegans akt-1; Drosophila melanogaster Akt
Evidence (PubMed): 17478001, 18204489, 17604717, 17988211
Follows, from another pathway: AKT(PKB) activation signaling ( Insulin receptor signaling ); AKT(PKB)-TOR signaling ( Insulin receptor signaling )

Genes (6): AKT1, AKT2, AKT3, GSK3B, GYS1, GYS2
Drosophila melanogaster genes: Akt
Caenorhabditis elegans genes: akt-1